Pathway figure: TNF signalling pathway
Paper: De novo assembly of the Carcinus maenas transcriptome and characterization of innate immune system pathways. Bas Verbruggen, et al. BMC Genomics. 2015;16(1):458. PMC4469326, F3
Possible Homo sapiens genes, matched automatically to the figure's text: TNF, CASP10, CASP7, CASP3, FADD, ITCH, FAS, IL6, TH, TRAF1, TRADD, EDN1, NOD2, MLKL, SELE, TRAF2

Caption: TNF signalling pathway. Overview of the KEGG TNF signalling pathway, components depicted as in Fig. . Components with homologues in the Carcinus maenas transcriptome are highlighted in pink
